Ortholog: Ackermannviridae thymidylate synthase
KEGG ortholog K26629
